FBXO9: innate immunity interactions
Curated in InnateDB. Organism: Homo sapiens.

- FBXO9 interacts with CUL1 (physical association). affinity chromatography technology, PMID 21145461; anti tag coimmunoprecipitation, epithelial cell, embryonic kidney cell line, PMID 21145461